Reaction: H2O + 3'-Phosphoadenylyl sulfate <-> Adenosine 3',5'-bisphosphate + Sulfate (SABIO-RK)